DNA containing 6-O-methylguanine
KEGG compound C04250

Properties
  Formula: C11H16N5O7P(C5H8O5PR)n(C5H8O5PR)n

Reactions
  DNA containing 6-O-methylguanine + [Protein]-L-cysteine <=> Protein S-methyl-L-cysteine + DNA containing guanine (R04314, EC 2.1.1.63)

Comment
  Generic compound in reaction hierarchy

Cross-references
  PubChem: 6915
  ChEBI: 4299
